Source: MetaCyc pathway diagram

Processes:
1. (S)-malate + UDP-N-acetyl-α-D-glucosamine => (S)-malyl N-acetyl-α-D-glucosaminide + H+ + UDP
   catalysed by: BshA
2. H2O + (S)-malyl N-acetyl-α-D-glucosaminide => (S)-malyl α-D-glucosaminide + acetate
   catalysed by: YojG; JojG
3. cys + (S)-malyl α-D-glucosaminide => bacillithiol + H2O
   catalysed by: BshC

Pathway name: bacillithiol biosynthesis

Identifier: PWY8J2-1
